mirlet7a-4 (ZFIN:ZDB-MIRNAG-050103-2)
GO-CAM causal activity model. Organism: Danio rerio.

Annotated activities:
- mirlet7a-4 has mRNA 3'-UTR binding [PMID 17890240]
- mirlet7a-4 acts causally upstream of or within miRNA-mediated post-transcriptional gene silencing [PMID 17890240]
Other statements:
- mirlet7a-4 has no recorded location [GO_REF:0000015]